Brassinosteroid biosynthesis

ModelSEED model template for Gram-negative bacteria, version 7. Each reaction is followed by the functional roles that bring it into a model.

Campesterol <=> Campest-4-en-3beta-ol (rxn07271; gapfilling)
NAD + Campest-4-en-3beta-ol <=> NADH + H+ + Campest-4-en-3-one (rxn07272; gapfilling)
NADPH + H+ + Campest-4-en-3-one <=> NADP + 5alpha-Campestan-3-one (rxn07273; conditional)
NADPH + O2 + H+ + 5alpha-Campestan-3-one => H2O + NADP + 22alpha-Hydroxy-5alpha-campestan-3-one (rxn07286; conditional)
NADPH + H+ + 22alpha-Hydroxy-campest-4-en-3-one <=> NADP + 22alpha-Hydroxy-5alpha-campestan-3-one (rxn07280; conditional)
NADPH + O2 + H+ + 6-Oxocampestanol => H2O + NADP + Cathasterone (rxn07274; conditional)
NADPH + O2 + H+ + Campesterol => H2O + NADP + 22alpha-Hydroxy-campesterol (rxn07278; conditional)
NADPH + O2 + H+ + Campestanol => H2O + NADP + 6-Deoxocathasterone (rxn07287; conditional)
O2 + 6-Deoxoteasterone => H2O + Teasterone (rxn07288; gapfilling)
O2 + 3-Dehydro-6-deoxoteasterone => H2O + 3-Dehydroteasterone (rxn07289; gapfilling)
O2 + 6-Deoxotyphasterol => H2O + Typhasterol (rxn07290; gapfilling)
2 H+ + 5alpha-Campestan-3-one <=> Campestanol (rxn07298; gapfilling)
NADPH + O2 + H+ + Campest-4-en-3-one => H2O + NADP + 22alpha-Hydroxy-campest-4-en-3-one (rxn07285; conditional)